(S)-3-Hydroxyhexacosyl-CoA (cpd15205) in ModelSEED biochemistry

formula C47H83N7O18P3S, charge -3, mass 1158.0

BiGG 3hxccoa

Formed in:
- H2O + trans-Hexacos-2-enoyl-CoA <=> (S)-3-Hydroxyhexacosyl-CoA (rxn09473)
Consumed in:
- NAD + (S)-3-Hydroxyhexacosyl-CoA <=> NADH + H+ + 3-Oxohexacosyl-CoA (rxn09461)